A drug

## Properties
Formula: C25H48N6O10. xH2SO4

## Efficacy
Antibacterial, Protein biosynthesis inhibitor

## Targets
30S ribosomal subunit

## Pathways of the targets
Ribosome (ko03010)

## Interactions
Drug interaction

## Class
Antibacterial
DG01447  Aminoglycoside antibiotic

Name of this drug: Plazomicin sulfate (USAN)
KEGG drug D10655
Also called: Zemdri (TN)

## Classification
Anatomical Therapeutic Chemical (ATC) classification > J ANTIINFECTIVES FOR SYSTEMIC USE > J01 ANTIBACTERIALS FOR SYSTEMIC USE > J01G AMINOGLYCOSIDE ANTIBACTERIALS > J01GB Other aminoglycosides > J01GB14 Plazomicin
USP drug classification > Antibacterials > Aminoglycosides > Plazomicin
Drug groups > Antibacterial > DG01447  Aminoglycoside antibiotic > DG01833  Plazomicin
Drug classes > Antibacterial > DG01447  Aminoglycoside antibiotic
Antimicrobials > Antibacterials > Protein biosynthesis inhibitor > Aminoglycoside
New drug approvals in the USA [br08319.html] > New molecular entities and new therapeutic biological products
New drug approvals in the USA, Europe and Japan [br08328.html] > Approval dates by FDA, EMA and PMDA
Pharmacogenomic biomarkers [br08341.html] > Polymorphisms and mutations affecting drug response

## Comment
Aminoglycoside
ATC code: J01GB14
Chemical structure group: DG01833
Product (DG01833): D10655<US>

## Cross-references
CAS: 1380078-95-4
PubChem: 254741616
